acetylaszonalenin biosynthesis

Organisms with evidence: Aspergillus fischeri
Source: MetaCyc
The source copy stores no step order; order and directions below are inferred from shared metabolites.

Steps:
1. ATP + anthranilate + H+ => anthraniloyl-adenylate + diphosphate (RXN-23389)
   enzyme: benzodiazepinedione synthetase, gene not recorded
2. anthraniloyl-adenylate + an [aryl-carrier-protein] domain within AnaPS NRPS => anthraniloyl-[AnaPS NRPS] + AMP + H+ (RXN-23390)
   enzyme: benzodiazepinedione synthetase, gene not recorded
   follows step 3
3. anthraniloyl-[AnaPS NRPS] + L-tryptophan => (R)-benzodiazepinedione + an [aryl-carrier-protein] domain within AnaPS NRPS + H2O (RXN-23391)
   enzyme: benzodiazepinedione synthetase, gene not recorded
4. prenyl diphosphate + (R)-benzodiazepinedione => aszonalenin + diphosphate (EC 2.5.1.-; RXN-15668)
   enzyme: benzodiazepinedione prenyltransferase [Neosartorya fischeri], encoded by AnaPT (NFIA_055300); activated by Ca2+, Mg2+
5. aszonalenin + acetyl-CoA => acetylaszonalenin + coenzyme A (EC 2.3.1.-; RXN-15669)
   enzyme: aszonalenin acetyltransferase [Neosartorya fischeri], encoded by AnaAT (NFIA_055310)

Genes (2): AnaPT, AnaAT

Identifier: PWY-7532
Pathway class: Indole Alkaloid Biosynthesis
Expected taxonomic range: Aspergillaceae; Fungi
